Electrogenic sodium bicarbonate cotransporter 1 (gene SLC4A4, UniProt Q9GL77, BMDBP02271)

Organism: Bos taurus
Type: enzyme
General function: Involved in inorganic anion exchanger activity
Specific function: Electrogenic sodium/bicarbonate cotransporter with a Na(+):HCO3(-) stoichiometry varying from 1:2 to 1:3. May regulate bicarbonate influx/efflux at the basolateral membrane of cells and regulate intracellular pH.

Associated metabolites
Sodium